MNXR175555: FAD-dependent malate dehydrogenase

Reaction: (S)-malate (MNXM1107192) + a quinone (MNXM2499) = oxaloacetate (MNXM46) + Reduced-Quinones (MNXM681097)
Mass and charge balanced.
Compounds:
- (S)-malate (MNXM1107192; chebi:15589), C4H4O5, charge -2, SMILES O=C([O-])C[C@H](O)C(=O)[O-]
- a quinone (MNXM2499; metacycM:Quinones), C6O2*4, charge 0, SMILES [*]C1=C([*])C(=O)C([*])=C([*])C1=O
- oxaloacetate (MNXM46; chebi:16452), C4H2O5, charge -2, SMILES O=C([O-])CC(=O)C(=O)[O-]
- Reduced-Quinones (MNXM681097; seedM:cpd28074), C6H2O2*4, charge 0, SMILES [*]C1=C([*])C(O)=C([*])C([*])=C1O
EC numbers: 1.1.5.4 (malate dehydrogenase (quinone))

The same reaction in each source database:
- ModelSEED rxn20069 (FAD-dependent malate dehydrogenase; (S)-malate:(acceptor) oxidoreductase; (S)-malate:quinone oxidoreductase; FAD-dependent malate-vitamin K reductase; L-malate-quinone oxidoreductase; MALATE-DEHYDROGENASE-ACCEPTOR-RXN.c; MQO; malate dehydrogenase (acceptor); malate dehydrogenase (quinone); malate quinone oxidoreductase; malate-vitamin K reductase; malate:quinone oxidoreductase; malate:quinone reductase): L-Malate + Quinones = Oxaloacetate + Reduced-Quinones
- ModelSEED rxn20112 (FAD-dependent malate dehydrogenase; (S)-malate:(acceptor) oxidoreductase; (S)-malate:quinone oxidoreductase; FAD-dependent malate-vitamin K reductase; L-malate-quinone oxidoreductase; MALATE-DEHYDROGENASE-ACCEPTOR-RXN.e; MQO; malate dehydrogenase (acceptor); malate dehydrogenase (quinone); malate quinone oxidoreductase; malate-vitamin K reductase; malate:quinone oxidoreductase; malate:quinone reductase): L-Malate + Quinones = Oxaloacetate + Reduced-Quinones
